Causal activity model. Organism: Mus musculus.

1. activity of Fabp1 [genetic interaction: PMID 38417694]
   is causally upstream of or within step 2 (response to chemical) [genetic interaction: PMID 38417694]

2. response to chemical
   input: N-nitrosodiethylamine [PMID 38417694]
   Diethylnitrosamine

3. activity of Mttp [genetic interaction: PMID 38417694]
   is causally upstream of or within step 4 (response to chemical) [genetic interaction: PMID 38417694]

4. response to chemical
   input: N-nitrosodiethylamine [PMID 38417694]
   Diethylnitrosamine

5. activity of Fabp1 [genetic interaction: PMID 38417694]
   is causally upstream of or within step 6 (cholesterol metabolic process) [genetic interaction: PMID 38417694]

6. cholesterol metabolic process
   occurs in: serum [PMID 38417694]

7. activity of Mttp [genetic interaction: PMID 38417694]
   is causally upstream of or within step 8 (cholesterol metabolic process) [genetic interaction: PMID 38417694]

8. cholesterol metabolic process
   occurs in: serum [PMID 38417694]

9. activity of Fabp1 [genetic interaction: PMID 38417694]
   is causally upstream of or within step 10 (gene expression) [genetic interaction: PMID 38417694]

10. gene expression
   input: Apoa1 [PMID 38417694]; Apoe [PMID 38417694]; Hnf1a [PMID 38417694]

11. activity of Mttp [genetic interaction: PMID 38417694]
   is causally upstream of or within step 12 (gene expression) [genetic interaction: PMID 38417694]

12. gene expression
   input: Apoa1 [PMID 38417694]; Apoe [PMID 38417694]; Hnf1a [PMID 38417694]

13. activity of Fabp1 [genetic interaction: PMID 38417694]
   is causally upstream of or within glycolytic process [genetic interaction: PMID 38417694]

14. activity of Mttp [genetic interaction: PMID 38417694]
   is causally upstream of or within glycolytic process [genetic interaction: PMID 38417694]

15. activity of Fabp1 [genetic interaction: PMID 38417694]
   is causally upstream of or within step 16 (triglyceride metabolic process) [genetic interaction: PMID 38417694]

16. triglyceride metabolic process
   occurs in: liver [PMID 38417694]

17. activity of Mttp [genetic interaction: PMID 38417694]
   is causally upstream of or within step 18 (triglyceride metabolic process) [genetic interaction: PMID 38417694]

18. triglyceride metabolic process
   occurs in: liver [PMID 38417694]

19. activity of Fabp1 [genetic interaction: PMID 38417694]
   is causally upstream of or within L-glutamine metabolic process [genetic interaction: PMID 38417694]

20. activity of Mttp [genetic interaction: PMID 38417694]
   is causally upstream of or within L-glutamine metabolic process [genetic interaction: PMID 38417694]

21. activity of Fabp1 [genetic interaction: PMID 38417694]
   is causally upstream of or within very-low-density lipoprotein particle clearance [genetic interaction: PMID 38417694]

22. activity of Mttp [genetic interaction: PMID 38417694]
   is causally upstream of or within very-low-density lipoprotein particle clearance [genetic interaction: PMID 38417694]

23. activity of Fabp1 [genetic interaction: PMID 38417694]
   is causally upstream of or within lipid metabolic process [genetic interaction: PMID 38417694]

24. activity of Mttp [genetic interaction: PMID 38417694]
   is causally upstream of or within lipid metabolic process [genetic interaction: PMID 38417694]

Gene products: Apoa1, Apoe, Fabp1, Hnf1a, Mttp

Model: Fabp1, Mttp mouse PMID:38417694